# yidQ

Organism: Escherichia coli K-12 MG1655
Source: RegulonDB 14.5
Location: 3867728-3868060, forward strand
Promoter sequences: the transcription start is the capital letter

Genes in order:
1. yidQ (b3688): DUF1375 domain-containing putative lipoprotein YidQ

Transcription units:
- yidQ, from promoter yidQp (sigma24), start -184 from yidQ, sequence ccagaacacccatcaggcgcgtcctcatcggctacgatgtaaaaatgggtctggaaatgaActtttcaagccttatcagcg; activated by CpxR-phosphorylated. Unrated evidence.
